Type: protein
Organism: Homo sapiens

Curated causal relations that act on it:
Ub:E2 (complex: E2 conjugating enzyme, Ubiquitin) up-regulates the activity of [this protein] by ubiquitination.
  Evidence (PMID 34199813; Homo sapiens): The ubiquitination process is mediated sequentially by three classes of enzymes consisting of a Ub-activating enzyme E1, a Ub-conjugating enzyme E2, and a Ub ligase E3. Ub is first activated by E1 in an adenosine 5′-triphosphate (ATP)-dependent manner t

Regulated entity: RBX1
Identifier: P62877
Protein name: E3 ubiquitin-protein ligase RBX1